Curated chemical-gene interactions, Comparative Toxicogenomics Database
Organism: organism not stated

The compound binds to protein:
- ADRA2A, ADRA2C, HTR2A, HTR2C (PMID 20404009)

Compound: Lurasidone Hydrochloride (MeSH D000069056)
